A mathematical model

Component membrane
  values: V = -80.5015 millivolt, R = 8314.5 millijoule per mole kelvin, T = 295 kelvin, F = 96487 coulomb per mole, Cm = 0.0001 microF, stim_start = 0.1 second, stim_end = 10 second, stim_period = 1 second, stim_duration = 0.005 second, stim_amplitude = -0.6 nanoA
  i_Stim = {stim_amplitude if time >= stim_start and time <= stim_end and time - stim_start - floor((time - stim_start) / stim_period) * stim_period <= stim_duration; otherwise 0}
  d(V)/dtime = (-(i_Na + i_Ca_L + i_t + i_ss + i_f + i_K1 + i_B + i_NaK + i_NaCa + i_Ca_P + i_Stim)) / Cm
Component sodium_current
  values: g_Na = 0.8 microS
  E_Na = R * T / F * ln(Na_o / Na_i)
  i_Na = g_Na * m^3 * h * j * (V - E_Na)
Component sodium_current_m_gate
  values: m = 0.00416411
  m_max = 1 / (1 + exp((V + 45) / (-6.5)))
  tau_m = 0.00136 / (0.32 * (V + 47.13) / (1 - exp((-0.1) * (V + 47.13))) + 0.08 * exp((-V) / 11))
  d(m)/dtime = (m_max - m) / tau_m
Component sodium_current_h_gate
  values: h = 0.673561
  h_max = 1 / (1 + exp((V + 76.1) / 6.07))
  tau_h = {0.0004537 * (1 + exp((-(V + 10.66)) / 11.1)) if V >= -40; otherwise 0.00349 / (0.135 * exp((-(V + 80)) / 6.8) + 3.56 * exp(0.079 * V) + 310000 * exp(0.35 * V))}
  d(h)/dtime = (h_max - h) / tau_h
Component sodium_current_j_gate
  values: j = 0.672936
  j_max = 1 / (1 + exp((V + 76.1) / 6.07))
  tau_j = {0.01163 * (1 + exp((-0.1) * (V + 32))) / exp((-2.535e-07) * V) if V >= -40; otherwise 0.00349 / ((V + 37.78) / (1 + exp(0.311 * (V + 79.23))) * ((-127140) * exp(0.2444 * V) - 3.474e-05 * exp((-0.04391) * V)) + 0.1212 * exp((-0.01052) * V) / (1 + exp((-0.1378) * (V + 40.14))))}
  d(j)/dtime = (j_max - j) / tau_j
Component L_type_Ca_channel
  values: g_Ca_L = 0.031 microS, E_Ca_L = 65 millivolt
  open_prob = ((0.9 + Ca_inact / 10) * f_11 + (0.1 - Ca_inact / 10) * f_12) * d
  driving_term_ohmic = V - E_Ca_L
  i_Ca_L = g_Ca_L * d * open_prob * driving_term_ohmic
Component L_type_Ca_channel_d_gate
  values: d = 2.17108e-06
  d_max = 1 / (1 + exp((V + 15.3) / (-5)))
  tau_d = 0.00305 * exp((-0.0045) * (V + 7)^2) + 0.00105 * exp((-0.002) * (V - 18)^2) + 0.00025
  d(d)/dtime = (d_max - d) / tau_d
Component L_type_Ca_channel_f_11_gate
  values: f_11 = 0.999953
  f_11_max = 1 / (1 + exp((V + 26.7) / 5.4))
  tau_f_11 = 0.105 * exp(-((V + 45) / 12)^2) + 0.04 / (1 + exp((-V + 25) / 25)) + 0.015 / (1 + exp((V + 75) / 25)) + 0.0017
  d(f_11)/dtime = (f_11_max - f_11) / tau_f_11
Component L_type_Ca_channel_f_12_gate
  values: f_12 = 0.999953
  f_12_max = 1 / (1 + exp((V + 26.7) / 5.4))
  tau_f_12 = 0.041 * exp(-((V + 47) / 12)^2) + 0.08 / (1 + exp((V + 55) / (-5))) + 0.015 / (1 + exp((V + 75) / 25)) + 0.0017
  d(f_12)/dtime = (f_12_max - f_12) / tau_f_12
Component L_type_Ca_channel_Ca_inact_gate
  values: Ca_inact = 0.99131, tau_Ca_inact = 0.009 second
  Ca_inact_max = 1 / (1 + Ca_ss / 0.01)
  d(Ca_inact)/dtime = (Ca_inact_max - Ca_inact) / tau_Ca_inact
Component Ca_independent_transient_outward_K_current
  values: g_t = 0.035 microS, a = 0.886, b = 0.114
  E_K = R * T / F * ln(K_o / K_i)
  i_t = g_t * r * (a * s + b * s_slow) * (V - E_K)
Component Ca_independent_transient_outward_K_current_r_gate
  values: r = 0.00219152
  r_max = 1 / (1 + exp((V + 10.6) / (-11.42)))
  tau_r = 1 / (45.16 * exp(0.03577 * (V + 50)) + 98.9 * exp((-0.1) * (V + 38)))
  d(r)/dtime = (r_max - r) / tau_r
Component Ca_independent_transient_outward_K_current_s_gate
  values: s = 0.984254
  s_max = 1 / (1 + exp((V + 45.3) / 6.8841))
  tau_s = 0.35 * exp(-((V + 70) / 15)^2) + 0.035
  d(s)/dtime = (s_max - s) / tau_s
Component Ca_independent_transient_outward_K_current_s_slow_gate
  values: s_slow = 0.64212
  s_slow_max = 1 / (1 + exp((V + 45.3) / 6.8841))
  tau_s_slow = 3.7 * exp(-((V + 70) / 30)^2) + 0.035
  d(s_slow)/dtime = (s_slow_max - s_slow) / tau_s_slow
Component steady_state_outward_K_current
  values: g_ss = 0.007 microS
  i_ss = g_ss * r_ss * s_ss * (V - E_K)
Component steady_state_outward_K_current_r_ss_gate
  values: r_ss = 0.00290717
  r_ss_max = 1 / (1 + exp((V + 11.5) / (-11.82)))
  tau_r_ss = 10 / (45.16 * exp(0.03577 * (V + 50)) + 98.9 * exp((-0.1) * (V + 38)))
  d(r_ss)/dtime = (r_ss_max - r_ss) / tau_r_ss
Component steady_state_outward_K_current_s_ss_gate
  values: s_ss = 0.314277
  s_ss_max = 1 / (1 + exp((V + 87.5) / 10.3))
  tau_s_ss = 2.1
  d(s_ss)/dtime = (s_ss_max - s_ss) / tau_s_ss
Component inward_rectifier
  values: g_K1 = 0.024 microS
  i_K1 = (48 / (exp((V + 37) / 25) + exp((V + 37) / (-25))) + 10) * 0.001 / (1 + exp((V - (E_K + 76.77)) / (-17))) + g_K1 * (V - (E_K + 1.73)) / ((1 + exp(1.613 * F * (V - (E_K + 1.73)) / (R * T))) * (1 + exp((K_o - 0.9988) / (-0.124))))
Component hyperpolarisation_activated_current
  values: g_f = 0.00145 microS, f_Na = 0.2
  f_K = 1 - f_Na
  i_f_Na = g_f * y * f_Na * (V - E_Na)
  i_f_K = g_f * y * f_K * (V - E_K)
  i_f = i_f_Na + i_f_K
Component hyperpolarisation_activated_current_y_gate
  values: y = 0.00357871
  y_infinity = 1 / (1 + exp((V + 138.6) / 10.48))
  tau_y = 1 / (0.11885 * exp((V + 80) / 28.37) + 0.5623 * exp((V + 80) / (-14.19)))
  d(y)/dtime = (y_infinity - y) / tau_y
Component background_currents
  values: g_B_Na = 8.015e-05 microS, g_B_Ca = 3.24e-05 microS, g_B_K = 0.000138 microS, E_Ca = 65 millivolt
  i_B_Na = g_B_Na * (V - E_Na)
  i_B_Ca = g_B_Ca * (V - E_Ca)
  i_B_K = g_B_K * (V - E_K)
  i_B = i_B_Na + i_B_Ca + i_B_K
Component sodium_potassium_pump
  values: i_NaK_max = 0.08 nanoA, K_m_K = 1.5 millimolar, K_m_Na = 10 millimolar
  sigma = (exp(Na_o / 67.3) - 1) / 7
  i_NaK = i_NaK_max / (1 + 0.1245 * exp((-0.1) * V * F / (R * T)) + 0.0365 * sigma * exp((-V) * F / (R * T))) * K_o / (K_o + K_m_K) / (1 + (K_m_Na / Na_i)^1.5)
Component sarcolemmal_calcium_pump_current
  values: i_Ca_P_max = 0.004 nanoA
  i_Ca_P = i_Ca_P_max * Ca_i / (Ca_i + 0.0004)
Component Na_Ca_ion_exchanger_current
  values: K_NaCa = 9.984e-06 nanoA per millimolar4, d_NaCa = 0.0001 per millimolar4, gamma_NaCa = 0.5
  i_NaCa = K_NaCa * (Na_i^3 * Ca_o * exp(0.03743 * V * gamma_NaCa) - Na_o^3 * Ca_i * exp(0.03743 * V * (gamma_NaCa - 1))) / (1 + d_NaCa * (Ca_i * Na_o^3 + Ca_o * Na_i^3))
Component SR_Ca_release_channel
  values: v1 = 1800 per second, k_a_plus = 1.215e+13 per millimolar4 per second, k_a_minus = 576 per second, k_b_plus = 4.05e+09 per millimolar3 per second, k_b_minus = 1930 per second, k_c_plus = 100 per second, k_c_minus = 0.8 per second, P_O1 = 0.000432755, P_O2 = 6.06254e-10, P_C1 = 0.634823, P_C2 = 0.364747
  d(P_C1)/dtime = (-k_a_plus) * Ca_ss^4 * P_C1 + k_a_minus * P_O1
  d(P_O1)/dtime = k_a_plus * Ca_ss^4 * P_C1 - (k_a_minus * P_O1 + k_b_plus * Ca_ss^3 * P_O1 + k_c_plus * P_O1) + k_b_minus * P_O2 + k_c_minus * P_C2
  d(P_O2)/dtime = k_b_plus * Ca_ss^3 * P_O1 - k_b_minus * P_O2
  d(P_C2)/dtime = k_c_plus * P_O1 - k_c_minus * P_C2
  J_rel = v1 * (P_O1 + P_O2) * (Ca_JSR - Ca_ss)
Component SERCA2a_pump
  values: K_fb = 0.000168 millimolar, K_rb = 3.29 millimolar, Vmaxf = 0.04 millimolar per second, Vmaxr = 0.9 millimolar per second, K_SR = 1, N_fb = 1.2, N_rb = 1
  fb = (Ca_i / K_fb)^N_fb
  rb = (Ca_NSR / K_rb)^N_rb
  J_up = K_SR * (Vmaxf * fb - Vmaxr * rb) / (1 + fb + rb)
Component intracellular_and_SR_Ca_fluxes
  values: tau_tr = 0.0005747 second, tau_xfer = 0.0267 second, HTRPNCa = 0.13943 millimolar, LTRPNCa = 0.0051619 millimolar, HTRPN_tot = 0.14 millimolar, LTRPN_tot = 0.07 millimolar, k_htrpn_plus = 200000 per millimolar per second, k_htrpn_minus = 0.066 per second, k_ltrpn_plus = 40000 per millimolar per second, k_ltrpn_minus = 40 per second
  J_tr = (Ca_NSR - Ca_JSR) / tau_tr
  J_xfer = (Ca_ss - Ca_i) / tau_xfer
  J_HTRPNCa = k_htrpn_plus * Ca_i * (HTRPN_tot - HTRPNCa) - k_htrpn_minus * HTRPNCa
  d(HTRPNCa)/dtime = J_HTRPNCa
  J_LTRPNCa = k_ltrpn_plus * Ca_i * (LTRPN_tot - LTRPNCa) - k_ltrpn_minus * LTRPNCa
  d(LTRPNCa)/dtime = J_LTRPNCa
  J_trpn = J_HTRPNCa + J_LTRPNCa
Component intracellular_ion_concentrations
  values: Na_i = 10.7352 millimolar, Ca_i = 7.90135e-05 millimolar, K_i = 139.275 millimolar, Ca_ss = 8.73721e-05 millimolar, Ca_JSR = 0.0660795 millimolar, Ca_NSR = 0.0660074 millimolar, V_myo = 9.36e-06 micro litre, V_JSR = 5.6e-08 micro litre, V_NSR = 5.04e-07 micro litre, V_SS = 1.2e-09 micro litre, K_mCMDN = 0.00238 millimolar, K_mCSQN = 0.8 millimolar, K_mEGTA = 0.00015 millimolar, CMDN_tot = 0.05 millimolar, CSQN_tot = 15 millimolar, EGTA_tot = 10 millimolar
  beta_i = 1 / (1 + CMDN_tot * K_mCMDN / (K_mCMDN + Ca_i)^2 + EGTA_tot * K_mEGTA / (K_mEGTA + Ca_i)^2)
  beta_SS = 1 / (1 + CMDN_tot * K_mCMDN / (K_mCMDN + Ca_ss)^2)
  beta_JSR = 1 / (1 + CSQN_tot * K_mCSQN / (K_mCSQN + Ca_JSR)^2)
  d(Ca_i)/dtime = beta_i * (J_xfer - (J_up + J_trpn + (i_B_Ca - 2 * i_NaCa + i_Ca_P) / (2 * V_myo * F)))
  d(Na_i)/dtime = (-(i_Na + i_B_Na + i_NaCa * 3 + i_NaK * 3 + i_f_Na)) / (V_myo * F)
  d(K_i)/dtime = (-(i_ss + i_B_K + i_t + i_K1 + i_f_K + i_NaK * (-2))) / (V_myo * F)
  d(Ca_ss)/dtime = beta_SS * (J_rel * V_JSR / V_SS - J_xfer * V_myo / V_SS - i_Ca_L / (2 * V_SS * F))
  d(Ca_JSR)/dtime = beta_JSR * (J_tr - J_rel)
  d(Ca_NSR)/dtime = J_up * V_myo / V_NSR - J_tr * V_JSR / V_NSR
Component standard_ionic_concentrations
  values: Na_o = 140 millimolar, Ca_o = 1.2 millimolar, K_o = 5.4 millimolar

This is Adult Rat Left Ventricular Myocyte Model, 2001 (CellML model, repository CardiacModelling/ical-model-review).

Publication: PMID 11720973

This CellML version of the model represents the epicardial cell. In addition to the formulation given by the paper and the author's later Corrections document, the IStim current has been adjusted to produce 1 Hz stimulations for 10 seconds.
ABSTRACT: Mathematical models were developed to reconstruct the action potentials (AP) recorded in epicardial and endocardial myocytes isolated from the adult rat left ventricle. The main goal was to obtain additional insight into the ionic mechanisms responsible for the transmural AP heterogeneity. The simulation results support the hypothesis that the smaller density and the slower reactivation kinetics of the Ca(2+)-independent transient outward K(+) current (I(t)) in the endocardial myocytes can account for the longer action potential duration (APD), and more prominent rate dependence in that cell type. The larger density of the Na(+) current (I(Na)) in the endocardial myocytes results in a faster upstroke (dV/dt(max)). This, in addition to the smaller magnitude of I(t), is responsible for the larger peak overshoot of the simulated endocardial AP. The prolonged APD in the endocardial cell also leads to an enhanced amplitude of the sustained K(+) current (I(ss)), and a larger influx of Ca(2+) ions via the L-type Ca(2+) current (I(CaL)). The latter results in an increased sarcoplasmic reticulum (SR) load, which is mainly responsible for the higher peak systolic value of the Ca(2+) transient [Ca(2+)](i), and the resultant increase in the Na(+)-Ca(2+) exchanger (I(NaCa)) activity, associated with the simulated endocardial AP. In combination, these calculations provide novel, quantitative insights into the repolarization process and its naturally occurring transmural variations in the rat left ventricle.
The original paper reference is cited below:
A Mathematical Model of Action Potential Heterogeneity in Adult Rat Left Ventricular Myocytes, Sandeep V. Pandit, Robert B. Clark, Wayne R. Giles and Semahat S. Demir, 2001, Biophysical Journal, 81, 3029-3051.PubMed ID: 11720973